A biochemical reaction

## Equation
Hydroxylaminobenzene + 2 NADP+ + H2O <=> Nitrobenzene + 2 NADPH + 2 H+

## Compounds
H2O (C00001, H2O)
NADPH (C00005, C21H30N7O17P3)
NADP+ (C00006, C21H29N7O17P3)
H+ (C00080, H)
Hydroxylaminobenzene (C02720, C6H7NO)
Nitrobenzene (C06813, C6H5NO2)

## Substrate-product pairs
Hydroxylaminobenzene / Nitrobenzene (RC00250)

The reaction described above: N-phenylhydroxylamine:NADP+ oxidoreductase
KEGG reaction R11744

## Enzymes
nitrobenzene nitroreductase (EC 1.7.1.16)

## Comment
two-step reaction (see R05400+R05401)

## Cross-references
RHEA: 52887
